tRNA synthetase inhibitors cause the activation of the integrated stress response
Induction of proteasomal activity in mammalian cells by lifespan-extending tRNA synthetase inhibitors. Blaise L. Mariner, et al. GeroScience. 2024 Apr;46(2):NA. PMC10828360, F6

tRNA synthetase inhibitors cause the activation of the integrated stress response. Proteasome activity and autophagy play a role in the negative feedback loop of amino acid response pathway activation
